Organism: Bacillus subtilis (strain 168)

Sub-pathway: GMP from guanine
Step 1 of 1: Hypoxanthine-guanine phosphoribosyltransferase, gene hprT (BSU00680), UniProt P37472, EC 2.4.2.8
  hypoxanthine + 5-phospho-alpha-D-ribose 1-diphosphate => IMP + diphosphate [RHEA:17973]
  guanine + 5-phospho-alpha-D-ribose 1-diphosphate => GMP + diphosphate [RHEA:25424]
  Cofactors: Mg(2+)
  Location: Cytoplasm
  Function: Purine salvage pathway enzyme that catalyzes the transfer of the ribosyl-5-phosphate group from 5-phospho-alpha-D-ribose 1-diphosphate (PRPP) to the N9 position of the 6-oxopurines hypoxanthine and guanine to form the corresponding ribonucleotides IMP (inosine 5'-monophosphate) and GMP (guanosine 5'-monophosphate), with the release of PPi.
  Evidence for the pathway: by similarity

Pathway: GMP biosynthesis via salvage pathway (purine metabolism) in Bacillus subtilis (strain 168).
